MNXR121471: aliphatic desulfoglucosinolate sulfotransferase

Reaction: adenosine 3',5'-bisphosphate + an aliphatic glucosinolate = 3'-phosphoadenylyl sulfate + an aliphatic desulfoglucosinolate
Not balanced or not checked.
EC numbers: 2.8.2.38 (aliphatic desulfoglucosinolate sulfotransferase)

The same reaction in each source database:
- MetaCyc RXN-18179: 3'-phosphoadenylyl-sulfate + an aliphatic desulfoglucosinolate => adenosine 3',5'-bisphosphate + an aliphatic glucosinolate + H+
- ModelSEED rxn46212: 3-phosphoadenylylsulfate + Aliphatic-desulfoglucosinolates = Adenosine 3-5-bisphosphate + H+ + Glucosinolates
